Relations between molecules in a Homo sapiens pathway from INOH.
These relations were computed from reaction records, so a cited paper may support only one of the underlying steps. Where INOH names a whole class, such as kinases, every member is listed, tested or not.

- D-Ribose 5-phosphate is consumed under control of PRPS1L1; PRPS2 [PMID 8253776].
- Each of adenosine 5'-monophosphate, 5-O-phosphono-alpha-D-ribofuranosyl diphosphate is consumed under control of PRPS1L1, PRPS2.
- D-Ribose 5-phosphate is used to produce 5-O-phosphono-alpha-D-ribofuranosyl diphosphate, adenosine 5'-monophosphate.
- Each of adenosine 5'-monophosphate, 5-O-phosphono-alpha-D-ribofuranosyl diphosphate is used to produce ATP, D-Ribose 5-phosphate.
- Each of PRPS1L1, PRPS2 controls production of 5-O-phosphono-alpha-D-ribofuranosyl diphosphate, D-Ribose 5-phosphate, adenosine 5'-monophosphate.
- adenosine 5'-monophosphate reacts with 5-O-phosphono-alpha-D-ribofuranosyl diphosphate.

Genes (2): PRPS1L1, PRPS2
Small molecules (4): 5-O-phosphono-alpha-D-ribofuranosyl diphosphate; ATP; D-Ribose 5-phosphate; adenosine 5'-monophosphate

Pathway: ATP + D-Ribose 5-phosphate = AMP + D-5-Phospho-ribosyl 1-diphosphate ( Pentose phosphate cycle )